Pelargonin (cpd05630) in ModelSEED biochemistry

formula C27H30O15, charge 0, mass 593.0; SMILES [O-]c1cc(O[C@@H]2O[C@H](CO)[C@@H](O)[C@H](O)[C@H]2O)c2cc(O[C@@H]3O[C@H](CO)[C@@H](O)[C@H](O)[C@H]3O)c(-c3ccc(O)cc3)[o+]c2c1; InChIKey SLCKJKWFULXZBD-ZOTFFYTFSA-N

Synonyms: Pelargonidin 3,5-di-beta-D-glucoside

KEGG C08725

Formed in:
- UDP-glucose + Pelargonidin 3-glucoside => UDP + H+ + Pelargonin (rxn07664, EC 2.4.1.-)
- 1-O-Sinapoyl-beta-D-glucose + Pelargonidin 3-glucoside => H+ + Sinapate + Pelargonin (rxn40138)
Consumed in:
- Caffeoyl-CoA + Pelargonin <=> CoA + Bisdemalonylsalvianin (rxn07666, EC 2.3.1.-)
- 4-Coumaroyl-CoA + Pelargonin <=> CoA + Pelargonidin 3-O-beta-D-glucoside 5-O-(6-coumaroyl-beta-D-glucoside) (rxn07670, EC 2.3.1.153)
- Caffeoyl-CoA + Pelargonin <=> CoA + Pelargonidin 3-glucoside 5-caffeoylglucoside (rxn07720, EC 2.3.1.153)